Hei-Gu-Teng Zhuifenghuoluo granule and the IL-12 signaling pathway
Hei-Gu-Teng Zhuifenghuoluo Granule Modulates IL-12 Signal Pathway to Inhibit the Inflammatory Response in Rheumatoid Arthritis. Kang Zheng, et al. J Immunol Res. 2018;2018:8474867. PMC5996447, Figure 8

Schematic diagram depicting how HGT modulates the IL-12 signaling pathway to inhibit the inflammatory response in rheumatoid arthritis. By inhibiting IL-12R, HGT could inhibit STAT4 and then inhibit the inflammation, meanwhile, decreasing TNF-α and IFN-γ.

Candidate Homo sapiens genes, from OCR of the figure and alias matching: IL12RB1, STAT4, IL16, IL1B, MICE
